lanosterol + reduced [NADPH--hemoprotein reductase] + O2 = 26-hydroxylanosterol + oxidized [NADPH--hemoprotein reductase] + H2O + H(+)
Rhea reaction RHEA:68720

Left side:
- lanosterol: CHEBI:16521; formula C30H50O, charge 0; SMILES CC(C)=CCC[C@@H](C)[C@H]1CC[C@@]2(C)C3=C(CC[C@]12C)[C@@]1(C)CC[C@H](O)C(C)(C)[C@@H]1CC3
- reduced [NADPH--hemoprotein reductase]: GENERIC:11964; reactive part FMNH2 (CHEBI:57618)
- O2 [dioxygen]: CHEBI:15379; formula O2, charge 0; SMILES O=O
Right side:
- 26-hydroxylanosterol: CHEBI:178023; formula C30H50O2, charge 0; SMILES C/C(=C\CC[C@@H](C)[C@H]1CC[C@@]2(C)C3=C(CC[C@]12C)[C@@]1(C)CC[C@H](O)C(C)(C)[C@@H]1CC3)CO
- oxidized [NADPH--hemoprotein reductase]: GENERIC:11965; reactive part FMN (CHEBI:58210)
- H2O [water]: CHEBI:15377; formula H2O, charge 0; SMILES O
- H(+) [hydron]: CHEBI:15378; formula H, charge 1; SMILES [H+]
Reaction SMILES (left to right): [H][C@@]12CCC3=C(CC[C@@]4(C)[C@@]3(C)CC[C@]4([H])[C@H](C)CCC=C(C)C)[C@@]1(C)CC[C@H](O)C2(C)C.CC1=C(C)C=C2C(=C1)NC1=C(NC(=O)NC1=O)N2C[C@H](O)[C@H](O)[C@H](O)COP(=O)([O-])[O-].O=O>>[H][C@@]12CCC3=C(CC[C@@]4(C)[C@@]3(C)CC[C@]4([H])[C@H](C)CC/C=C(\C)CO)[C@@]1(C)CC[C@H](O)C2(C)C.CC1=C(C)C=C2C(=C1)/N=C1/C(=O)[N-]C(=O)N=C1N2C[C@H](O)[C@H](O)[C@H](O)COP(=O)([O-])[O-].[H]O[H].[H+]
Status: approved, chemically balanced.

Enzymes curated in Swiss-Prot (1 proteins, 1 organisms):
- Ganoderma lucidum (Ling zhi medicinal fungus) (Bracket fungus): CYP5150L8, Ganoderic acid synthetase CYP5150L8 (A0A2R4SBW0; physiological direction left-to-right; experimental; PMID:29476632)

Literature: PMID:29476632
